MUC13: pathway-derived functional interactions
Reactome functional interaction network. Organism: Homo sapiens.

MUC13 is acted on by [catalysis] A4GNT, B3GNT2, B3GNT3, B3GNT4, B3GNT5, B3GNT6, B3GNT7, B3GNT8, B4GALT5, C1GALT1, C1GALT1C1, CHST4, GALNT1, GALNT10, GALNT11, GALNT12, GALNT13, GALNT14, GALNT15, GALNT2, GALNT3, GALNT4, GALNT5, GALNT6, GALNT7, GALNT8, GALNT9, GCNT1, GCNT3, GCNT4, ST3GAL1, ST3GAL2, ST3GAL3, ST3GAL4, ST6GAL1, ST6GALNAC2, ST6GALNAC4.
MUC13 is functionally linked, without direction, to [same complex, shared input] CLEC10A.